Organism: Corynebacterium glutamicum (strain ATCC 13032 / DSM 20300 / JCM 1318 / BCRC 11384 / CCUG 27702 / LMG 3730 / NBRC 12168 / NCIMB 10025 / NRRL B-2784 / 534)

Sub-pathway: L-tryptophan from chorismate
Step 1 of 5: Anthranilate synthase component 1, gene trpE (Cgl3029), UniProt P06557, EC 4.1.3.27
  chorismate + L-glutamine = anthranilate + pyruvate + L-glutamate + H(+) [RHEA:21732]
  Cofactors: Mg(2+)
  Regulation: Feedback inhibited by tryptophan.
Step 1 of 5: Anthranilate synthase component 2, gene trpG (Cgl3031), UniProt P06558, EC 4.1.3.27
  chorismate + L-glutamine = anthranilate + pyruvate + L-glutamate + H(+) [RHEA:21732]
  Function: Part of a heterotetrameric complex that catalyzes the two-step biosynthesis of anthranilate, an intermediate in the biosynthesis of L-tryptophan. In the first step, the glutamine-binding beta subunit (TrpG) of anthranilate synthase (AS) provides the glutamine amidotransferase activity which generates ammonia as a substrate that, along with chorismate, is used in the second step, catalyzed by the large alpha subunit of AS (TrpE) to produce anthranilate. In the absence of TrpG, TrpE can synthesize anthranilate directly from chorismate and high concentrations of ammonia (By similarity).
Step 2 of 5: Anthranilate phosphoribosyltransferase, gene trpD (Cgl3032), UniProt P06559, EC 2.4.2.18
  N-(5-phospho-beta-D-ribosyl)anthranilate + diphosphate = 5-phospho-alpha-D-ribose 1-diphosphate + anthranilate [RHEA:11768]
  Cofactors: Mg(2+)
  Evidence for the pathway: by sequence model
Step 3 of 5: Tryptophan biosynthesis protein TrpCF, gene trpC (Cgl3033), UniProt P06560, EC 4.1.1.48, 5.3.1.24
  N-(5-phospho-beta-D-ribosyl)anthranilate = 1-(2-carboxyphenylamino)-1-deoxy-D-ribulose 5-phosphate [RHEA:21540]
  1-(2-carboxyphenylamino)-1-deoxy-D-ribulose 5-phosphate + H(+) = (1S,2R)-1-C-(indol-3-yl)glycerol 3-phosphate + CO2 + H2O [RHEA:23476]
  Function: Bifunctional enzyme that catalyzes two sequential steps of tryptophan biosynthetic pathway. The first reaction is catalyzed by the isomerase, coded by the TrpF domain; the second reaction is catalyzed by the synthase, coded by the TrpC domain (By similarity).
Step 4 of 5: Tryptophan biosynthesis protein TrpCF, gene trpC (Cgl3033), UniProt P06560, EC 4.1.1.48, 5.3.1.24
  N-(5-phospho-beta-D-ribosyl)anthranilate = 1-(2-carboxyphenylamino)-1-deoxy-D-ribulose 5-phosphate [RHEA:21540]
  1-(2-carboxyphenylamino)-1-deoxy-D-ribulose 5-phosphate + H(+) = (1S,2R)-1-C-(indol-3-yl)glycerol 3-phosphate + CO2 + H2O [RHEA:23476]
  Function: Bifunctional enzyme that catalyzes two sequential steps of tryptophan biosynthetic pathway. The first reaction is catalyzed by the isomerase, coded by the TrpF domain; the second reaction is catalyzed by the synthase, coded by the TrpC domain (By similarity).
Step 5 of 5: Tryptophan synthase alpha chain, gene trpA (Cgl3035), UniProt P06562, EC 4.2.1.20
  (1S,2R)-1-C-(indol-3-yl)glycerol 3-phosphate + L-serine = D-glyceraldehyde 3-phosphate + L-tryptophan + H2O [RHEA:10532]
  Evidence for the pathway: by sequence model
Step 5 of 5: Tryptophan synthase beta chain, gene trpB (Cgl3034), UniProt P06561, EC 4.2.1.20
  (1S,2R)-1-C-(indol-3-yl)glycerol 3-phosphate + L-serine = D-glyceraldehyde 3-phosphate + L-tryptophan + H2O [RHEA:10532]
  Cofactors: pyridoxal 5'-phosphate

Pathway: L-tryptophan biosynthesis (amino-acid biosynthesis) in Corynebacterium glutamicum (strain ATCC 13032 / DSM 20300 / JCM 1318 / BCRC 11384 / CCUG 27702 / LMG 3730 / NBRC 12168 / NCIMB 10025 / NRRL B-2784 / 534).
